Arctic Mustard Flower Color Polymorphism Controlled by Petal-Specific Downregulation at the Threshold of the Anthocyanin Biosynthetic Pathway
Arctic Mustard Flower Color Polymorphism Controlled by Petal-Specific Downregulation at the Threshold of the Anthocyanin Biosynthetic Pathway. Cynthia A. Dick, et al. PLoS One. 2011;6(4):e18230. PMC3072389, F1

The anthocyanin biosynthetic pathway consists of six core genes (below the solid line). We also examined a gene upstream from the ABP, phenylalanine ammonia lyase (PAL), and a side-branch enzyme that produces flavonols, flavonol synthase (FLS). The ABP can be divided into early and late halves based on the step that produces flavonols (dotted line). The core enzymes are abbreviated as follows: chalcone synthase (CHS), chalcone isomerase (CHI), flavanone-3-hydroxylase (F3H), dihydroflavonol 4-reductase (DFR), anthocyanidin synthase (ANS) and UDP glucose flavonoid 3-O-glucosyltransferase (UF3GT).
